Regulon: ArgR regulon
Organism: Bifidobacterium dentium Bd1
Source: RegPrecise 3
Regulator type: Transcription factor
Regulation mode: repressor (activator)
Size: 8 genes in 2 operons
Method: comparative genomics reconstruction; positions are relative to the first gene's start codon
Biological process: Arginine biosynthesis
Effector: Arginine
Regulator family: ArgR
Regulator locus tag: BDP_1291
Regulog: ArgR - Bifidobacteriaceae

Regulated operons:
- argC-argJ-argB-argD-argF-argR. Site: ATGCATAATTATGCAA at -75 (score 5.9). Genes: argC (BDP_1296): N-acetyl-gamma-glutamyl-phosphate reductase (EC 1.2.1.38); argJ (BDP_1295): Glutamate N-acetyltransferase (EC 2.3.1.35) / N-acetylglutamate synthase (EC 2.3.1.1); argB (BDP_1294): Acetylglutamate kinase (EC 2.7.2.8); argD (BDP_1293): Acetylornithine aminotransferase (EC 2.6.1.11) / N-succinyl-L,L-diaminopimelate aminotransferase (EC 2.6.1.17); argF (BDP_1292): Ornithine carbamoyltransferase (EC 2.1.3.3); argR (BDP_1291): Arginine metabolism transcriptional regulator ArgR, ArgR family.
- argG-argH. Site: ATGCATAAATATACAG at -64 (score 5.6). Genes: argG (BDP_1290): Argininosuccinate synthase (EC 6.3.4.5); argH (BDP_1289): Argininosuccinate lyase (EC 4.3.2.1).
